MNXR135347: R04667

Reaction: AH2 + 7-dehydrodesmosterol = A + 5alpha-cholesta-7,24-dien-3beta-ol
Not balanced or not checked.
Compounds:
- AH2 (MNXM1102421; seedM:cpd11610)
- 7-dehydrodesmosterol (MNXM941; chebi:27910), C27H42O, charge 0, SMILES CC(C)=CCC[C@@H](C)[C@H]1CC[C@H]2C3=CC=C4C[C@@H](O)CC[C@]4(C)[C@H]3CC[C@]12C
- A (MNXM35; chebi:13193), H4*, charge 0, SMILES [H][*]([H])([H])[H]
- 5alpha-cholesta-7,24-dien-3beta-ol (MNXM730468; chebi:16290), C27H44O, charge 0, SMILES CC(C)=CCC[C@@H](C)[C@H]1CC[C@H]2C3=CC[C@H]4C[C@@H](O)CC[C@]4(C)[C@H]3CC[C@]12C

The same reaction in each source database:
- ModelSEED rxn06762 (R04667): 7-Dehydrodesmosterol + AH2 = 5alpha-Cholesta-7,24-dien-3beta-ol + A
